Organism: Burkholderia phymatum STM815
Source: RegPrecise 3
Regulator type: RNA regulatory element
Size: 3 genes in 2 operons
Method: comparative genomics reconstruction; positions are relative to the first gene's start codon

Regulated operons:
- ucaA-ucaB. Element: GCCGTGGACGACCTC... at -68 (score 41.8). Genes: ucaA (Bphy_3979): Urea carboxylase (EC 6.3.4.6) # [Carbamoyl-phosphate synthase large chain (EC 6.3.5.5), ATP binding domain/Biotin carboxylase (EC 6.3.4.14)/Allophanate hydrolase 2 subunit 2 (EC 3.5.1.54)/Allophanate hydrolase 2 subunit 1 (EC 3.5.1.54)/Biotin carboxyl ...; ucaB (Bphy_3980): Allophanate hydrolase (EC 3.5.1.54).
- ykkC. Element: TCGGCAAGGACGGCC... at -68 (score 44.7). Genes: ykkC (Bphy_2052): Quaternary ammonium compound-resistance protein sugE.

Regulon: mini-ykkC regulon
Biological process: Multidrug resistance
Regulator family: RF01068
Regulog: mini-ykkC - Burkholderia
